Reaction: fluorene,NADH:oxygen oxidoreductase
KEGG reaction R05422

Equation:
Fluorene + Oxygen + NADH + H+ <=> Fluoren-9-ol + NAD+ + H2O

Compounds:
  H2O (C00001, H2O)
  NAD+ (C00003, C21H28N7O14P2)
  NADH (C00004, C21H29N7O14P2)
  Oxygen (C00007, O2)
  H+ (C00080, H)
  Fluoren-9-ol (C06711, C13H10O)
  Fluorene (C07715, C13H10)

Substrate-product pairs:
  NAD+ / NADH (RC00001)
  Fluoren-9-ol / Fluorene (RC00274)

Pathways:
  Polycyclic aromatic hydrocarbon degradation (map00624)
  Metabolic pathways (map01100)
  Microbial metabolism in diverse environments (map01120)

Enzymes:
  naphthalene 1,2-dioxygenase (EC 1.14.12.12)
  (EC 1.14.12.-)

Orthologs:
  naphthalene 1,2-dioxygenase ferredoxin component (nahAb, nagAb, K14578)
  naphthalene 1,2-dioxygenase subunit alpha (nahAc, ndoB, K14579)
  naphthalene 1,2-dioxygenase subunit beta (nahAd, ndoC, K14580)
  naphthalene 1,2-dioxygenase ferredoxin reductase component (nahAa, nagAa, K14581)
  dibenzofuran dioxygenase subunit alpha (dbfA1, K14599)
  dibenzofuran dioxygenase subunit beta (dbfA2, K14600)

Comment:
  9-fluorenone-3,4-dioxygenase: DbfA
